Level of organisation: Tissue
Upstream events: Increase, Reactive oxygen species
Downstream events: Increase, Steatohepatitis
Life stages: All life stages (high)
Sex: Unspecific (high)

Name: Increased, Oncotic Necrosis
Key event 1491, AOP-Wiki

Part of:
- Inhibition of fatty acid beta oxidation leading to nonalcoholic steatohepatitis (NASH) (AOP 213, as key event)

How it works:
Biological state: cell death resulting from cellular swelling, as opposed to apoptosis.
Biological compartment: tissue level -- cellular swelling and death.
General role in biology: oncotic necrosis is cell death that is not planned or programmed. Oncotic necrosis typically results in inflammation.

How it is measured or detected:
Typically using plasma membrane permeability.

Taxonomic applicability:
Known to occur in most eukaryotes.